zgc:113858, annexin 3A like (Danio rerio)

Lipid-related gene in the LIPID MAPS Proteome Database (LMP012032). Gene ID 557323. UniProt Q4V9B8.

Similarity: Belongs to the annexin family.
Similarity: Contains 4 annexin repeats.
Similarity: Contains annexin repeats.
GO function: calcium-dependent phospholipid binding (IEA); calcium ion binding (IEA); phospholipase inhibitor activity (IEA)
Domains: Annexin; Annexin repeat, conserved site; Annexin, type III; Annexin_repeat